Curated chemical-gene interactions, Comparative Toxicogenomics Database (part 6 of 11)
Organism: Mus musculus

- [bisphenol A co-treated with Diethylhexyl Phthalate co-treated with the compound co-treated with butylbenzyl phthalate co-treated with diethyl phthalate co-treated with di-n-octyl phthalate co-treated with diisodecyl phthalate co-treated with diisononyl phthalate] results in increased expression of LDLR mRNA (PMID 35739755)
- [diethyl phthalate co-treated with Diethylhexyl Phthalate co-treated with the compound co-treated with diisobutyl phthalate co-treated with diisononyl phthalate co-treated with butylbenzyl phthalate] results in decreased secretion of LEP protein (PMID 38954831)
- [diethyl phthalate co-treated with Diethylhexyl Phthalate co-treated with diisononyl phthalate co-treated with the compound co-treated with diisobutyl phthalate co-treated with butylbenzyl phthalate] affects the expression of LGR4 mRNA (PMID 39150890)
- [diethyl phthalate co-treated with Diethylhexyl Phthalate co-treated with diisononyl phthalate co-treated with the compound co-treated with diisobutyl phthalate co-treated with butylbenzyl phthalate] affects the expression of LGR6 mRNA (PMID 39150890)
- [bisphenol A co-treated with Diethylhexyl Phthalate co-treated with diethyl phthalate co-treated with diisononyl phthalate co-treated with di-n-octyl phthalate co-treated with the compound co-treated with butylbenzyl phthalate co-treated with diisodecyl phthalate] results in increased secretion of LHB protein (PMID 37364641)
- [diethyl phthalate co-treated with the compound co-treated with Diethylhexyl Phthalate co-treated with butylbenzyl phthalate co-treated with diisobutyl phthalate co-treated with diisononyl phthalate] results in decreased secretion of LHB protein (PMID 37839492)
- ginsenoside Rg1 inhibits the reaction [the compound results in decreased expression of LHB protein] (PMID 33331133)
- [diethyl phthalate co-treated with Diethylhexyl Phthalate co-treated with diisononyl phthalate co-treated with the compound co-treated with diisobutyl phthalate co-treated with butylbenzyl phthalate] affects the expression of LIPE mRNA (PMID 39150890)
- [diethyl phthalate co-treated with Diethylhexyl Phthalate co-treated with diisononyl phthalate co-treated with the compound co-treated with diisobutyl phthalate co-treated with butylbenzyl phthalate] affects the expression of LPCAT1 mRNA (PMID 39150890)
- [diethyl phthalate co-treated with Diethylhexyl Phthalate co-treated with diisononyl phthalate co-treated with the compound co-treated with diisobutyl phthalate co-treated with butylbenzyl phthalate] affects the expression of LPIN1 mRNA (PMID 39150890)
- [the compound results in increased abundance of monobutyl phthalate] which affects the expression of LPL mRNA (PMID 34175954)
- [diethyl phthalate co-treated with Diethylhexyl Phthalate co-treated with the compound co-treated with diisononyl phthalate co-treated with diisobutyl phthalate co-treated with butylbenzyl phthalate] results in increased expression of LPL mRNA (PMID 30768133)
- [diethyl phthalate co-treated with Diethylhexyl Phthalate co-treated with diisononyl phthalate co-treated with the compound co-treated with diisobutyl phthalate co-treated with butylbenzyl phthalate] affects the expression of LPL mRNA (PMID 39150890)
- [diethyl phthalate co-treated with Diethylhexyl Phthalate co-treated with diisononyl phthalate co-treated with the compound co-treated with diisobutyl phthalate co-treated with butylbenzyl phthalate] affects the expression of LRATD1 mRNA (PMID 39150890)
- [diethyl phthalate co-treated with Diethylhexyl Phthalate co-treated with diisononyl phthalate co-treated with the compound co-treated with diisobutyl phthalate co-treated with butylbenzyl phthalate] affects the expression of LRG1 mRNA (PMID 39150890)
- [diethyl phthalate co-treated with Diethylhexyl Phthalate co-treated with diisononyl phthalate co-treated with the compound co-treated with diisobutyl phthalate co-treated with butylbenzyl phthalate] affects the expression of LRTM2 mRNA (PMID 39150890)
- [bisphenol A co-treated with Diethylhexyl Phthalate co-treated with the compound co-treated with butylbenzyl phthalate co-treated with diethyl phthalate co-treated with di-n-octyl phthalate co-treated with diisodecyl phthalate co-treated with diisononyl phthalate] results in increased expression of LSS mRNA (PMID 35739755)
- [the compound co-treated with Nanotubes, Carbon] results in decreased expression of LUM protein (PMID 34864091)
- [diethyl phthalate co-treated with Diethylhexyl Phthalate co-treated with diisononyl phthalate co-treated with the compound co-treated with diisobutyl phthalate co-treated with butylbenzyl phthalate] affects the expression of MAFK mRNA (PMID 39150890)
- [diethyl phthalate co-treated with Diethylhexyl Phthalate co-treated with diisononyl phthalate co-treated with the compound co-treated with diisobutyl phthalate co-treated with butylbenzyl phthalate] affects the expression of MAGEE1 mRNA (PMID 39150890)
- 3-methyladenine inhibits the reaction [the compound results in increased cleavage of MAP1LC3B protein] (PMID 26804720)
- 4-phenylbutyric acid inhibits the reaction [the compound results in increased cleavage of MAP1LC3B protein] (PMID 26804720)
- [diethyl phthalate co-treated with Diethylhexyl Phthalate co-treated with diisononyl phthalate co-treated with the compound co-treated with diisobutyl phthalate co-treated with butylbenzyl phthalate] affects the expression of MAP2 mRNA (PMID 39150890)
- alpha-Tocopherol inhibits the reaction [the compound results in increased expression of MAPK1 protein] (PMID 30776390)
- [bisphenol A co-treated with Diethylhexyl Phthalate co-treated with the compound co-treated with butylbenzyl phthalate co-treated with diethyl phthalate co-treated with di-n-octyl phthalate co-treated with diisodecyl phthalate co-treated with diisononyl phthalate] results in increased expression of MAPK1 protein (PMID 35739755)
- [bisphenol A co-treated with Diethylhexyl Phthalate co-treated with diethyl phthalate co-treated with diisononyl phthalate co-treated with di-n-octyl phthalate co-treated with the compound co-treated with butylbenzyl phthalate co-treated with diisodecyl phthalate] results in increased phosphorylation of MAPK1 protein (PMID 37364641)
- the compound results in increased expression of and results in increased phosphorylation of MAPK1 protein (PMID 30776390, 33336902)
- [Nimodipine co-treated with alpha-Tocopherol] inhibits the reaction [the compound results in increased expression of and results in increased phosphorylation of MAPK1 protein] (PMID 30776390)
- Nimodipine inhibits the reaction [the compound results in increased expression of and results in increased phosphorylation of MAPK1 protein] (PMID 33336902)
- [bisphenol A co-treated with Diethylhexyl Phthalate co-treated with diethyl phthalate co-treated with diisononyl phthalate co-treated with di-n-octyl phthalate co-treated with the compound co-treated with butylbenzyl phthalate co-treated with diisodecyl phthalate] results in increased expression of MAPK14 protein (PMID 37364641)
- alpha-Tocopherol inhibits the reaction [the compound results in increased expression of MAPK3 protein] (PMID 30776390)
- [bisphenol A co-treated with Diethylhexyl Phthalate co-treated with the compound co-treated with butylbenzyl phthalate co-treated with diethyl phthalate co-treated with di-n-octyl phthalate co-treated with diisodecyl phthalate co-treated with diisononyl phthalate] results in increased expression of MAPK3 protein (PMID 35739755)
- [bisphenol A co-treated with Diethylhexyl Phthalate co-treated with diethyl phthalate co-treated with diisononyl phthalate co-treated with di-n-octyl phthalate co-treated with the compound co-treated with butylbenzyl phthalate co-treated with diisodecyl phthalate] results in increased phosphorylation of MAPK3 protein (PMID 37364641)
- the compound results in increased expression of and results in increased phosphorylation of MAPK3 protein (PMID 30776390, 33336902)
- [Nimodipine co-treated with alpha-Tocopherol] inhibits the reaction [the compound results in increased expression of and results in increased phosphorylation of MAPK3 protein] (PMID 30776390)
- Nimodipine inhibits the reaction [the compound results in increased expression of and results in increased phosphorylation of MAPK3 protein] (PMID 33336902)
- [diethyl phthalate co-treated with Diethylhexyl Phthalate co-treated with diisononyl phthalate co-treated with the compound co-treated with diisobutyl phthalate co-treated with butylbenzyl phthalate] affects the expression of MAPRE3 mRNA (PMID 39150890)
- [the compound co-treated with Diethylhexyl Phthalate co-treated with butylbenzyl phthalate] affects the expression of MARK4 protein (PMID 38995844)
- [diethyl phthalate co-treated with Diethylhexyl Phthalate co-treated with diisononyl phthalate co-treated with the compound co-treated with diisobutyl phthalate co-treated with butylbenzyl phthalate] affects the expression of MBOAT1 mRNA (PMID 39150890)
- [diethyl phthalate co-treated with Diethylhexyl Phthalate co-treated with diisononyl phthalate co-treated with the compound co-treated with diisobutyl phthalate co-treated with butylbenzyl phthalate] affects the expression of MBOAT7 mRNA (PMID 39150890)
- [diethyl phthalate co-treated with the compound co-treated with butylbenzyl phthalate co-treated with diisodecyl phthalate co-treated with bis(2-propylheptyl)phthalate co-treated with bisphenol A co-treated with 3,5,6-trichloro-2-pyridinol co-treated with 3-phenoxybenzoic acid co-treated with Dichlorodiphenyl Dichloroethylene] results in decreased expression of MC2R mRNA (PMID 32518293)
- [diethyl phthalate co-treated with Diethylhexyl Phthalate co-treated with diisononyl phthalate co-treated with the compound co-treated with diisobutyl phthalate co-treated with butylbenzyl phthalate] affects the expression of MCCC1 mRNA (PMID 39150890)
- [diethyl phthalate co-treated with Diethylhexyl Phthalate co-treated with diisononyl phthalate co-treated with the compound co-treated with diisobutyl phthalate co-treated with butylbenzyl phthalate] affects the expression of ME3 mRNA (PMID 39150890)
- [diethyl phthalate co-treated with Diethylhexyl Phthalate co-treated with diisononyl phthalate co-treated with the compound co-treated with diisobutyl phthalate co-treated with butylbenzyl phthalate] affects the expression of MEX3B mRNA (PMID 39150890)
- [diethyl phthalate co-treated with Diethylhexyl Phthalate co-treated with diisononyl phthalate co-treated with the compound co-treated with diisobutyl phthalate co-treated with butylbenzyl phthalate] affects the expression of MFSD4A mRNA (PMID 39150890)
- [diethyl phthalate co-treated with Diethylhexyl Phthalate co-treated with diisononyl phthalate co-treated with the compound co-treated with diisobutyl phthalate co-treated with butylbenzyl phthalate] results in increased expression of MGLL mRNA (PMID 39150890)
- [diethyl phthalate co-treated with Diethylhexyl Phthalate co-treated with diisononyl phthalate co-treated with the compound co-treated with diisobutyl phthalate co-treated with butylbenzyl phthalate] affects the expression of MGST1 mRNA (PMID 39150890)
- [Diethylhexyl Phthalate co-treated with the compound co-treated with butylbenzyl phthalate co-treated with 4-nonylphenol co-treated with 4-tert-octylphenol] results in decreased expression of MIR106B (PMID 30698749)
- [Diethylhexyl Phthalate co-treated with the compound co-treated with butylbenzyl phthalate co-treated with 4-nonylphenol co-treated with 4-tert-octylphenol] results in decreased expression of MIR1291 mRNA (PMID 28611354)
- [Diethylhexyl Phthalate co-treated with the compound co-treated with butylbenzyl phthalate co-treated with 4-nonylphenol co-treated with 4-tert-octylphenol] results in decreased expression of MIR148B (PMID 30698749)
- [Diethylhexyl Phthalate co-treated with the compound co-treated with butylbenzyl phthalate co-treated with 4-nonylphenol co-treated with 4-tert-octylphenol] results in decreased expression of MIR15B (PMID 30698749)
- [Diethylhexyl Phthalate co-treated with the compound co-treated with butylbenzyl phthalate co-treated with 4-nonylphenol co-treated with 4-tert-octylphenol] results in decreased expression of MIR15B mRNA (PMID 28611354)
- [Diethylhexyl Phthalate co-treated with the compound co-treated with butylbenzyl phthalate co-treated with 4-nonylphenol co-treated with 4-tert-octylphenol] results in decreased expression of MIR15B mRNA alternative form (PMID 28611354)
- [Diethylhexyl Phthalate co-treated with the compound co-treated with butylbenzyl phthalate co-treated with 4-nonylphenol co-treated with 4-tert-octylphenol] results in decreased expression of MIR18 mRNA (PMID 28611354)
- [Diethylhexyl Phthalate co-treated with the compound co-treated with butylbenzyl phthalate co-treated with 4-nonylphenol co-treated with 4-tert-octylphenol] results in decreased expression of MIR18 mRNA alternative form (PMID 28611354)
- [Diethylhexyl Phthalate co-treated with the compound co-treated with butylbenzyl phthalate co-treated with 4-nonylphenol co-treated with 4-tert-octylphenol] results in decreased expression of MIR18A (PMID 30698749)
- [Diethylhexyl Phthalate co-treated with the compound co-treated with butylbenzyl phthalate co-treated with 4-nonylphenol co-treated with 4-tert-octylphenol] results in decreased expression of MIR1981 mRNA (PMID 28611354)
- [Diethylhexyl Phthalate co-treated with the compound co-treated with butylbenzyl phthalate co-treated with 4-nonylphenol co-treated with 4-tert-octylphenol] results in decreased expression of MIR1981 mRNA alternative form (PMID 28611354)
- [Diethylhexyl Phthalate co-treated with the compound co-treated with butylbenzyl phthalate co-treated with nonylphenol co-treated with octylphenol] results in increased expression of and results in increased cleavage of MIR200B (PMID 33086190)
- [Diethylhexyl Phthalate co-treated with the compound co-treated with butylbenzyl phthalate co-treated with nonylphenol co-treated with octylphenol] results in decreased expression of MIR203 (PMID 33086190)
- [Diethylhexyl Phthalate co-treated with the compound co-treated with butylbenzyl phthalate co-treated with 4-nonylphenol co-treated with 4-tert-octylphenol] results in decreased expression of MIR20B (PMID 30698749)
- [Diethylhexyl Phthalate co-treated with the compound co-treated with butylbenzyl phthalate co-treated with 4-nonylphenol co-treated with 4-tert-octylphenol] results in decreased expression of MIR20B mRNA (PMID 28611354)
- [Diethylhexyl Phthalate co-treated with the compound co-treated with butylbenzyl phthalate co-treated with 4-nonylphenol co-treated with 4-tert-octylphenol] results in decreased expression of MIR20B mRNA alternative form (PMID 28611354)
- [Diethylhexyl Phthalate co-treated with the compound co-treated with butylbenzyl phthalate co-treated with nonylphenol co-treated with octylphenol] results in decreased expression of MIR221 (PMID 33086190)
- [Diethylhexyl Phthalate co-treated with the compound co-treated with butylbenzyl phthalate co-treated with 4-nonylphenol co-treated with 4-tert-octylphenol] results in decreased expression of MIR23A (PMID 30698749)
- [Diethylhexyl Phthalate co-treated with the compound co-treated with butylbenzyl phthalate co-treated with 4-nonylphenol co-treated with 4-tert-octylphenol] results in decreased expression of MIR3085 (PMID 30698749)
- [Diethylhexyl Phthalate co-treated with the compound co-treated with butylbenzyl phthalate co-treated with 4-nonylphenol co-treated with 4-tert-octylphenol] results in decreased expression of MIR3085 mRNA (PMID 28611354)
- [Diethylhexyl Phthalate co-treated with the compound co-treated with butylbenzyl phthalate co-treated with 4-nonylphenol co-treated with 4-tert-octylphenol] results in decreased expression of MIR3085 mRNA alternative form (PMID 28611354)
- [Diethylhexyl Phthalate co-treated with the compound co-treated with butylbenzyl phthalate co-treated with 4-nonylphenol co-treated with 4-tert-octylphenol] results in decreased expression of MIR320 (PMID 30698749)
- [Diethylhexyl Phthalate co-treated with the compound co-treated with butylbenzyl phthalate co-treated with 4-nonylphenol co-treated with 4-tert-octylphenol] results in decreased expression of MIR339 (PMID 30698749)
- [Diethylhexyl Phthalate co-treated with the compound co-treated with butylbenzyl phthalate co-treated with 4-nonylphenol co-treated with 4-tert-octylphenol] results in increased expression of MIR34B mRNA (PMID 28611354)
- [Diethylhexyl Phthalate co-treated with the compound co-treated with butylbenzyl phthalate co-treated with nonylphenol co-treated with octylphenol] results in increased expression of and results in increased cleavage of MIR378A (PMID 33086190)
- [Diethylhexyl Phthalate co-treated with the compound co-treated with butylbenzyl phthalate co-treated with 4-nonylphenol co-treated with 4-tert-octylphenol] results in decreased expression of MIR378B mRNA (PMID 28611354)
- [Diethylhexyl Phthalate co-treated with the compound co-treated with butylbenzyl phthalate co-treated with 4-nonylphenol co-treated with 4-tert-octylphenol] results in decreased expression of MIR382 mRNA (PMID 28611354)
- [Diethylhexyl Phthalate co-treated with the compound co-treated with butylbenzyl phthalate co-treated with 4-nonylphenol co-treated with 4-tert-octylphenol] results in decreased expression of MIR500 (PMID 30698749)
- [Diethylhexyl Phthalate co-treated with the compound co-treated with butylbenzyl phthalate co-treated with 4-nonylphenol co-treated with 4-tert-octylphenol] results in decreased expression of MIR501 (PMID 30698749)
- [Diethylhexyl Phthalate co-treated with the compound co-treated with butylbenzyl phthalate co-treated with nonylphenol co-treated with octylphenol] results in increased expression of and results in increased cleavage of MIR503 (PMID 33086190)
- [Diethylhexyl Phthalate co-treated with the compound co-treated with butylbenzyl phthalate co-treated with 4-nonylphenol co-treated with 4-tert-octylphenol] results in decreased expression of MIR7217 (PMID 30698749)
- [Diethylhexyl Phthalate co-treated with the compound co-treated with butylbenzyl phthalate co-treated with 4-nonylphenol co-treated with 4-tert-octylphenol] results in increased expression of MIR7686 mRNA (PMID 28611354)
- [Diethylhexyl Phthalate co-treated with the compound co-treated with butylbenzyl phthalate co-treated with 4-nonylphenol co-treated with 4-tert-octylphenol] results in decreased expression of MIR871 (PMID 30698749)
- [Diethylhexyl Phthalate co-treated with the compound co-treated with butylbenzyl phthalate co-treated with 4-nonylphenol co-treated with 4-tert-octylphenol] results in decreased expression of MIR878 (PMID 30698749)
- [Diethylhexyl Phthalate co-treated with the compound co-treated with butylbenzyl phthalate co-treated with 4-nonylphenol co-treated with 4-tert-octylphenol] results in decreased expression of MIR883A (PMID 30698749)
- [Diethylhexyl Phthalate co-treated with the compound co-treated with butylbenzyl phthalate co-treated with 4-nonylphenol co-treated with 4-tert-octylphenol] results in decreased expression of MIR883B (PMID 30698749)
- [Diethylhexyl Phthalate co-treated with the compound co-treated with butylbenzyl phthalate co-treated with nonylphenol co-treated with octylphenol] results in increased expression of and results in increased cleavage of MIR96 (PMID 33086190)
- [diethyl phthalate co-treated with Diethylhexyl Phthalate co-treated with diisononyl phthalate co-treated with the compound co-treated with diisobutyl phthalate co-treated with butylbenzyl phthalate] results in increased expression of MKI67 protein (PMID 40323316)
- [diethyl phthalate co-treated with Diethylhexyl Phthalate co-treated with diisononyl phthalate co-treated with the compound co-treated with diisobutyl phthalate co-treated with butylbenzyl phthalate] affects the expression of MLXIPL mRNA (PMID 39150890)
- [diethyl phthalate co-treated with Diethylhexyl Phthalate co-treated with diisononyl phthalate co-treated with the compound co-treated with diisobutyl phthalate co-treated with butylbenzyl phthalate] affects the expression of MME mRNA (PMID 39150890)
- [Diethylhexyl Phthalate co-treated with the compound co-treated with butylbenzyl phthalate co-treated with 4-nonylphenol co-treated with 4-tert-octylphenol] results in increased expression of MPI mRNA (PMID 30698749)
- [diethyl phthalate co-treated with Diethylhexyl Phthalate co-treated with diisononyl phthalate co-treated with the compound co-treated with diisobutyl phthalate co-treated with butylbenzyl phthalate] affects the expression of MPP2 mRNA (PMID 39150890)
- [diethyl phthalate co-treated with Diethylhexyl Phthalate co-treated with diisononyl phthalate co-treated with the compound co-treated with diisobutyl phthalate co-treated with butylbenzyl phthalate] affects the expression of MPZL2 mRNA (PMID 39150890)
- [diethyl phthalate co-treated with Diethylhexyl Phthalate co-treated with diisononyl phthalate co-treated with the compound co-treated with diisobutyl phthalate co-treated with butylbenzyl phthalate] affects the expression of MRGBP mRNA (PMID 39150890)
- [diethyl phthalate co-treated with Diethylhexyl Phthalate co-treated with diisononyl phthalate co-treated with the compound co-treated with diisobutyl phthalate co-treated with butylbenzyl phthalate] affects the expression of MRPL1 mRNA (PMID 39150890)
- AKT activator SC79 inhibits the reaction [the compound results in decreased phosphorylation of MTOR protein] (PMID 30952838)
- ginsenoside Rg1 inhibits the reaction [the compound results in decreased expression of MTOR protein] (PMID 33331133)
- MK 2206 inhibits the reaction [AKT activator SC79 inhibits the reaction [the compound results in decreased phosphorylation of MTOR protein]] (PMID 30952838)
- [diethyl phthalate co-treated with Diethylhexyl Phthalate co-treated with diisononyl phthalate co-treated with the compound co-treated with diisobutyl phthalate co-treated with butylbenzyl phthalate] affects the expression of MTSS2 mRNA (PMID 39150890)
- [diethyl phthalate co-treated with Diethylhexyl Phthalate co-treated with diisononyl phthalate co-treated with the compound co-treated with diisobutyl phthalate co-treated with butylbenzyl phthalate] affects the expression of MTUS1 mRNA (PMID 39150890)
- [diethyl phthalate co-treated with Diethylhexyl Phthalate co-treated with diisononyl phthalate co-treated with the compound co-treated with diisobutyl phthalate co-treated with butylbenzyl phthalate] results in increased expression of MUC1 mRNA (PMID 40323316)
- [bisphenol A co-treated with Diethylhexyl Phthalate co-treated with the compound co-treated with butylbenzyl phthalate co-treated with diethyl phthalate co-treated with di-n-octyl phthalate co-treated with diisodecyl phthalate co-treated with diisononyl phthalate] results in increased expression of MVD mRNA (PMID 35739755)
- [diethyl phthalate co-treated with Diethylhexyl Phthalate co-treated with diisononyl phthalate co-treated with the compound co-treated with diisobutyl phthalate co-treated with butylbenzyl phthalate] affects the expression of MYO10 mRNA (PMID 39150890)
- [diethyl phthalate co-treated with Diethylhexyl Phthalate co-treated with diisononyl phthalate co-treated with the compound co-treated with diisobutyl phthalate co-treated with butylbenzyl phthalate] affects the expression of NAB2 mRNA (PMID 39150890)
- [diethyl phthalate co-treated with Diethylhexyl Phthalate co-treated with diisononyl phthalate co-treated with the compound co-treated with diisobutyl phthalate co-treated with butylbenzyl phthalate] affects the expression of NACAD mRNA (PMID 39150890)
- [the compound co-treated with Nanotubes, Carbon] results in decreased expression of NAGA protein (PMID 34864091)
- [diethyl phthalate co-treated with Diethylhexyl Phthalate co-treated with diisononyl phthalate co-treated with the compound co-treated with diisobutyl phthalate co-treated with butylbenzyl phthalate] affects the expression of NAIP1 mRNA (PMID 39150890)
- [diethyl phthalate co-treated with Diethylhexyl Phthalate co-treated with diisononyl phthalate co-treated with the compound co-treated with diisobutyl phthalate co-treated with butylbenzyl phthalate] affects the expression of NCALD mRNA (PMID 39150890)
- [diethyl phthalate co-treated with Diethylhexyl Phthalate co-treated with diisononyl phthalate co-treated with the compound co-treated with diisobutyl phthalate co-treated with butylbenzyl phthalate] affects the expression of NCEH1 mRNA (PMID 39150890)
- [bisphenol A co-treated with Diethylhexyl Phthalate co-treated with the compound co-treated with butylbenzyl phthalate co-treated with diethyl phthalate co-treated with di-n-octyl phthalate co-treated with diisodecyl phthalate co-treated with diisononyl phthalate] results in increased expression of NCF1 mRNA (PMID 35739755)
- [diethyl phthalate co-treated with Diethylhexyl Phthalate co-treated with diisononyl phthalate co-treated with the compound co-treated with diisobutyl phthalate co-treated with butylbenzyl phthalate] affects the expression of NCS1 mRNA (PMID 39150890)
- [diethyl phthalate co-treated with Diethylhexyl Phthalate co-treated with diisononyl phthalate co-treated with the compound co-treated with diisobutyl phthalate co-treated with butylbenzyl phthalate] affects the expression of NDN mRNA (PMID 39150890)
- [diethyl phthalate co-treated with Diethylhexyl Phthalate co-treated with diisononyl phthalate co-treated with the compound co-treated with diisobutyl phthalate co-treated with butylbenzyl phthalate] affects the expression of NDUFS1 mRNA (PMID 39150890)
- 7-methyl-5-(1-((3-(trifluoromethyl)phenyl)acetyl)-2,3-dihydro-1H-indol-5-yl)-7H-pyrrolo(2,3-d)pyrimidin-4-amine inhibits the reaction [the compound results in increased expression of NFE2L2 protein] (PMID 30910607)
- [bisphenol A co-treated with Diethylhexyl Phthalate co-treated with diethyl phthalate co-treated with diisononyl phthalate co-treated with di-n-octyl phthalate co-treated with the compound co-treated with butylbenzyl phthalate co-treated with diisodecyl phthalate] results in decreased expression of NFE2L2 mRNA (PMID 37364641)
- [diethyl phthalate co-treated with the compound co-treated with diisobutyl phthalate co-treated with Diethylhexyl Phthalate co-treated with butylbenzyl phthalate co-treated with diisononyl phthalate] results in increased expression of NFE2L2 mRNA (PMID 37021957)
- [diethyl phthalate co-treated with Diethylhexyl Phthalate co-treated with diisononyl phthalate co-treated with the compound co-treated with diisobutyl phthalate co-treated with butylbenzyl phthalate] affects the expression of NFE2L2 mRNA (PMID 39150890)
- NFE2L2 protein affects the reaction [the compound results in increased expression of NQO1 protein] (PMID 30910607)
- Resveratrol inhibits the reaction [the compound results in decreased expression of NFE2L2 protein] (PMID 33254669)
- [sulforaphane co-treated with the compound] results in increased expression of NFE2L2 protein (PMID 28295950)
- [diethyl phthalate co-treated with Diethylhexyl Phthalate co-treated with diisononyl phthalate co-treated with the compound co-treated with diisobutyl phthalate co-treated with butylbenzyl phthalate] affects the expression of NFE2L3 mRNA (PMID 39150890)
- [Diethylhexyl Phthalate co-treated with the compound co-treated with butylbenzyl phthalate co-treated with 4-nonylphenol co-treated with 4-tert-octylphenol] results in increased expression of NME2 mRNA (PMID 30698749)
- [diethyl phthalate co-treated with Diethylhexyl Phthalate co-treated with diisononyl phthalate co-treated with the compound co-treated with diisobutyl phthalate co-treated with butylbenzyl phthalate] affects the expression of NMRK1 mRNA (PMID 39150890)
- [diethyl phthalate co-treated with Diethylhexyl Phthalate co-treated with diisononyl phthalate co-treated with the compound co-treated with diisobutyl phthalate co-treated with butylbenzyl phthalate] affects the expression of NNAT mRNA (PMID 39150890)

Compound: Dibutyl Phthalate (MeSH D003993)
